Level of organisation: Molecular
Cell type: Leydig cell
Component: process glucocorticoid receptor activity (GO:0004883), object glucocorticoid receptor (PR:000011406), action increased
Downstream events: Increased apoptosis, decreased fetal/adult Leydig Cells; Repressed expression of steroidogenic enzymes

Name: Glucocorticoid Receptor Agonist, Activation
Key event 494, AOP-Wiki

Part of:
- Glucocorticoid Receptor (GR) Mediated Adult Leydig Cell Dysfunction Leading to Decreased Male Fertility (AOP 64, as molecular initiating event)